Ankrah2021 - Genome scale metabolic model of Drosophila gut microbe Acetobacter tropicalis (BioModels MODEL2002040004): Siroheme biosynthesis
Organism: Acetobacter tropicalis
3 reactions and 1 gene.

1. Uroporphyrinogen methyltransferase, EC 2.1.1.107
   2 S-Adenosyl-L-methionine + Uroporphyrinogen III -> 2 S-Adenosyl-L-homocysteine + dihydrosirohydrochlorin + H+  (cytoplasm)
   Genes: AtDm6_0481

2. Sirohydrochlorin dehydrogenase (NAD), EC 1.3.1.76
   dihydrosirohydrochlorin + NAD+ -> H+ + NADH + sirohydrochlorin  (cytoplasm)
   Genes: AtDm6_0481

3. Sirohydrochlorin ferrochelatase, EC 4.99.1.4
   Fe2+ + sirohydrochlorin -> 3 H+ + Siroheme  (cytoplasm)
   Genes: AtDm6_0481